Pathway figure: Signaling involved in autophagy machinery in keratinocytes and therapeutic approaches for skin diseases
Paper: The signaling involved in autophagy machinery in keratinocytes and therapeutic approaches for skin diseases. Li Li, et al. Oncotarget. 2016 Aug 2;7(31):50682-50697. PMC5226613, F3
Candidate Homo sapiens genes, from OCR of the figure and alias matching: EGFR, TLR2, TLR6, TLR4, TRAF6, MYD88, MTOR

Caption: Activated TLR2/6 and TLR4 led to increased p62 and activated autophagy through generation of ROS, MyD88 and TRAF6. The p62 promotes inflammatory cytokine generation via NF-κB. EGFR or KGFR is in charge of sensing stimulation from HPVs. HPV virus bind to heparan-sulfonated proteoglycans of cell surface and move to EGFR or KGFR following activation of downstream PI3K/Akt/mTOR pathway. During transport HPVs undergo Rab5 association. PFT induces autophagy with a possible target of AMPK. PAT treatment inhibits autophagosome degradation.
